MNXR101176: Lysophospholipase L2 (acyltransferase, 2-acyl-glycerophosphoglycerol, n-C12:0)

Reaction: sn-glycero-3-phospho-(1'-rac-glycerol) + Acyl phosphatidylglycerol (n-C12:0) = dilauroyl phosphatidylglycerol + 2-Acyl-sn-glycero-3-phosphoglycerol (n-C12:0)
Not balanced or not checked.

The same reaction in each source database:
- BiGG LPLIPAL2ATG120 (Lysophospholipase L2 (acyltransferase, 2-acyl-glycerophosphoglycerol, n-C12:0)): Acyl phosphatidylglycerol (n-C12:0) + Glycerophosphoglycerol = 2-Acyl-sn-glycero-3-phosphoglycerol (n-C12:0) + Phosphatidylglycerol (didodecanoyl, n-C12:0)
